(-)-microperfuranone biosynthesis

Organisms with evidence: Aspergillus nidulans
Source: MetaCyc

Reactions in order:
1. 2 3-phenyl-2-oxopropanoate + 2 ATP + H2O => (-)-microperfuranone + 2 AMP + 2 diphosphate + CO2 (EC 6.3.2.-; RXN-15813)
   enzyme: microperfuranone synthase, gene not recorded
   enzyme: microperfuranone synthase [Emericella nidulans], encoded by micA

Genes (1): micA

Identifier: PWY-7556
Pathway class: Secondary Metabolite Biosynthesis
Expected taxonomic range: Aspergillaceae; Fungi
